EC 3.5.3.6: arginine deiminase (BRENDA) (part 3 of 5)
Reaction: L-arginine + H2O = L-citrulline + NH3

Protein in Pseudomonas putida: studied in [Shibatani 1975, Kakimoto 1971, Shibatani 1978, Takaku 1992, Ni 2008]; arcA (Q88P52) [Patil 2019]
Natural substrates and products in Pseudomonas putida: L-arginine + H2O -> L-citrulline + NH3 (first step of the arginine deiminase pathway, overview) [Ni 2008]; the enzyme shows anti-tumor activity in murine leukemia lymphoblasts in vitro [Ni 2008]; L-arginine + H2O -> L-citrulline + NH3 [Patil 2019]
Substrates and products in Pseudomonas putida: L-alpha-amino-beta-guanidinepropionic acid + H2O -> 2-amino-3-carbamoylpropionic acid + NH3 [Shibatani 1975]; L-alpha-amino-beta-guanidinopropionic acid + H2O -> 2-amino-3-carbamoylpropionic acid + NH3 [Shibatani 1975]; L-alpha-amino-gamma-guanidinobutyric acid + H2O -> 2-amino-4-carbamoylbutanoic acid + NH3 [Shibatani 1975]; L-Arg + H2O -> L-citrulline + NH3 [Shibatani 1975, Kakimoto 1971, Shibatani 1978, Takaku 1992]; L-nitroarginine + H2O -> NH3 + nitrocitrulline [Shibatani 1975]; L-arginine + H2O -> L-citrulline + NH3 [Ni 2008]
Inhibitors (-) in Pseudomonas putida: Ag+ [Shibatani 1975, Patil 2019]; Al3+ [Shibatani 1975]; Cu2+ [Shibatani 1975, Patil 2019]; Fe2+ [Shibatani 1975]; Fe3+ [Shibatani 1975]; Hg2+ [Shibatani 1975, Patil 2019]; L-Alpha-amino-beta-guanidinopropionic acid (competitive) [Shibatani 1975]; L-Alpha-amino-gamma-guanidinobutyric acid (competitive) [Shibatani 1975]; L-homoarginine (competitive) [Shibatani 1975]; PCMB [Shibatani 1975]; Sn2+ [Shibatani 1975]; Zn2+ [Shibatani 1975, Patil 2019]; 3-aminoalanine (10 mM, 3% loss of activity. 200 mM, 28% loss of activity) [Patil 2019]; agmatine (10 mM, 8% loss of activity. 200 mM, 28% loss of activity) [Patil 2019]; D-arginine (10 mM, 4% loss of activity. 200 mM, 97% loss of activity) [Patil 2019]; guanidine (10 mM, 9% loss of activity. 200 mM, 35% loss of activity) [Patil 2019]; L-canavanine (10 mM, 45% loss of activity. 60 mM, 99% loss of activity) [Patil 2019]; L-homoarginine (10 mM, 2% loss of activity. 200 mM, 25% loss of activity) [Patil 2019]; L-ornithine (10 mM, 12% loss of activity. 200 mM, 24% loss of activity) [Patil 2019]; putrescine (10 mM, 6% loss of activity. 200 mM, 11% loss of activity) [Patil 2019]
KM in Pseudomonas putida: 0.2 mM for L-Arg [Shibatani 1975, Takaku 1992]; 2.38 mM for L-Alpha-amino-beta-guanidinopropionic acid [Shibatani 1975]; 3.03 mM for L-Alpha-amino-gamma-guanidinobutyric acid [Shibatani 1975]; 3.38 mM for L-nitroarginine [Shibatani 1975]; 6 mM for L-arginine (pH and temperature not specified in the publication) [Patil 2019]
Specific activity in Pseudomonas putida: 58.8 µmol/min/mg [Shibatani 1975]; 57.05 µmol/min/mg [Kakimoto 1971]; 58.8 µmol/min/mg (purified enzyme) [Ni 2008]; 70.3 µmol/min/mg (pH and temperature not specified in the publication) [Patil 2019]
Subunits in Pseudomonas putida: dimer (2 * 54000, SDS-PAGE) [Shibatani 1975, Shibatani 1978]; dimer (2 * 45000, SDS-PAGE) [Takaku 1992]; dimer [Ni 2008]
Molecular weight in Pseudomonas putida: 54000 Da (2 * 54000, SDS-PAGE) [Shibatani 1975, Shibatani 1978]; 120000 Da (equilibrium sedimentation) [Shibatani 1975, Shibatani 1978]; 130000 Da (gel filtration) [Shibatani 1975]; 45000 Da (2 * 45000, SDS-PAGE) [Takaku 1992]; 120000 Da (about, sequence calculation) [Ni 2008]
pH optimum in Pseudomonas putida: 6 [Shibatani 1975, Takaku 1992, Ni 2008]; 6-6.4 (phosphate buffer) [Patil 2019]
pH range in Pseudomonas putida: 5-7.5 (pH 5.0: about 40% of maximal activity, pH 7.5: about 50% of maximal activity) [Shibatani 1975]; 6-7.4 (pH 6.0: maximal activity, pH 7.4: 13% of maximal activity) [Takaku 1992]
Temperature optimum in Pseudomonas putida: 50 °C [Shibatani 1975, Takaku 1992]; 37 °C [Patil 2019]
Temperature range in Pseudomonas putida: 35-53 °C (35°C: about 55% of maximal activity, 53°C: about 50% of maximal activity) [Shibatani 1975]; 20-45 °C (20°C: about 80% of maximal activity, 45°C: about 80% of maximal activity) [Patil 2019]
pH stability in Pseudomonas putida: 6 (rapid loss of activity) [Shibatani 1975]; 8 (4°C, stable for 1 week) [Shibatani 1975]
Thermal stability in Pseudomonas putida: 40 °C (1 h, stable) [Shibatani 1975]; 55 °C (3 min, 50% loss of activity) [Shibatani 1975]
Storage in Pseudomonas putida: 4°C, pH 8.0, stable for 1 week [Shibatani 1975]
Purification in Pseudomonas putida: native enzyme, multistep procedure, to homogeneity [Ni 2008]
Names used in Pseudomonas putida: ADI [Ni 2008, Patil 2019]

Protein in Mycoplasmopsis arginini: strain leonis [Fenske 1976]; studied in [Komada 1997, Kang 2000, Takaku 1992, Sugimura 1990, Degnan 1998, Misawa 1994, Gong 2000, Kubo 2006, Ni 2008, Park 2008]; arcA (P23793) [Das 2004]
Reaction and mechanism in Mycoplasmopsis arginini: L-arginine + H2O = L-citrulline + NH3 (substrate binding and catalytic mechanism) [Das 2004]; L-arginine + H2O = L-citrulline + NH3 (the catalytic triad is formed by Cys398, His269, and Glu213, active site and substrate binding structure, six-step reaction mechanism with two key reaction intermediates, Cys398 is responsible for the nucleophilic attack, His269 is the proton acceptor) [Ni 2008]
Natural substrates and products in Mycoplasmopsis arginini: L-Arg + H2O -> citrulline + NH3 (alternate energy pathway) [Fenske 1976]; L-Arg + H2O -> citrulline + NH3 (deletion of the essential nutrient L-Arg by arginine deiminase significantly inhibits cell growth and activation in T lymphoblasts, accompanied by the induction of apoptotic cell death) [Komada 1997]; L-Arg + H2O -> citrulline + NH3 (cytostatic activity, the enzyme-induced arginine depletion may inhibit protein synthesis and results in the protection of apoptotic cell death that requires new protein synthesis) [Kang 2000]; L-Arg + H2O -> citrulline + NH3 (in vivo and in vitro anti-tumor activities for 6 kinds of mouse ascites tumor cell lines) [Takaku 1992]; L-Arg + H2O -> citrulline + NH3 [Degnan 1998]; L-Arg + H2O -> citrulline + NH3 (the recombinant enzyme inhibits the growth of two mouse cells lines hepatoma MH134 and fibrosarcoma Meth A) [Misawa 1994]; L-arginine + H2O -> L-citrulline + NH3 (first step of the arginine deiminase pathway, overview) [Ni 2008]; native and recombinant enzyme shows anti-angiogenic and anti-tumor activity inhibiting growth of several murine and human tumor cell lines in vitro and in vivo, e.g. against human umbilical vein cells, HUVEC [Ni 2008]; L-arginine + H2O -> L-citrulline + NH3 (arginine deiminase enhances human MCF-7 cell radiosensitivity by inducing changes in the expression of cell cycle-related proteins, e.g. upregulation of CDK inhibitors p21 and p27 and downregulation of c-Myc, ammonia is not involved, overview) [Park 2008]
Substrates and products in Mycoplasmopsis arginini: L-Arg + H2O -> L-citrulline + NH3 [Fenske 1976, Komada 1997, Kang 2000, Takaku 1992, Sugimura 1990, Degnan 1998, Misawa 1994, Gong 2000]; L-Arg + H2O -> citrulline + NH3 [Kubo 2006]; L-arginine + H2O -> L-citrulline + NH3 [Ni 2008, Park 2008]
Inhibitors (-) in Mycoplasmopsis arginini: PEG (modifiying ADI with PEG leads to reduced activity of the complex of 400 kDa MW) [Ni 2008]
KM in Mycoplasmopsis arginini: 0.2 mM for L-Arg [Takaku 1992]
Specific activity in Mycoplasmopsis arginini: 33.6 µmol/min/mg [Misawa 1994]; 25.5 µmol/min/mg (PEG-modified enzyme) [Ni 2008]; 32.7-37 µmol/min/mg (purified recombinant enzyme) [Ni 2008]; 44.5 µmol/min/mg (purified native enzyme) [Ni 2008]; 40 µmol/min/mg (purifed recombinant ADI mutant) [Park 2008]
Source tissue in Mycoplasmopsis arginini: isolated from human U-937 cells [Sugimura 1990]
Variants in Mycoplasmopsis arginini: construction of a truncated mutant enzyme with a stop codon TGA instead of a tryptophan codon TGG by site-directed mutagenesis [Park 2008]
Subunits in Mycoplasmopsis arginini: dimer (2 * 45000, SDS-PAGE) [Takaku 1992]; dimer [Degnan 1998]; homodimer (crystallization data) [Das 2004]; dimer (2 x 48000, recombinant enzyme, SDS-PAGE) [Ni 2008]
Molecular weight in Mycoplasmopsis arginini: 90000 Da (gel filtration) [Kang 2000, Takaku 1992]; 45000 Da (2 * 45000, SDS-PAGE) [Takaku 1992]; 90000 Da [Ni 2008]
pH optimum in Mycoplasmopsis arginini: 6-7.5 [Takaku 1992]; 6.5 [Ni 2008]
Temperature optimum in Mycoplasmopsis arginini: 50 °C [Takaku 1992]; 37 °C (assay at) [Park 2008]
pH stability in Mycoplasmopsis arginini: 7 (4°C, stable for more than 1 months) [Takaku 1992]
Storage in Mycoplasmopsis arginini: 4°C, pH 7.0, stable for more than 1 month [Takaku 1992]
Crystal structure in Mycoplasmopsis arginini: in complex with substrate [Das 2004]; crystal structure determination and analysis of purified recombinant enzyme at 1.6 and 2.0 A resolution, respectively [Ni 2008]
Cloning in Mycoplasmopsis arginini: expression in the cytosol of Escherichia coli [Misawa 1994]; DNA and amino acid sequence determination and analysis, overexpression in Escherichia coli in cytosplasmic inclusion bodies [Ni 2008]; expression of ADI truncation mutant in Escherichia coli in cytoplasmic inclusion bodies [Park 2008]
Purification in Mycoplasmopsis arginini: recombinant enzyme [Misawa 1994]; native enzyme, and recombinant enzyme from Escherichia coli [Ni 2008]; recombinant ADI truncation mutant from Escherichia coli inclusion bodies to homogeneity [Park 2008]
Renaturation in Mycoplasmopsis arginini: renaturation after treatment with 6 M guanidine hydrochloride: optimum renaturation conditions are incubation for 90 h at pH 7.5 and 15°C [Misawa 1994]; recombinant enzyme from Escherichia coli inclusion bodies, refolding by guanidine treatment [Ni 2008]
Application in Mycoplasmopsis arginini: medicine (possibility of a future use of arginine deiminase for the therapy of leukemia. The enzyme is 100fold more potent in inhibiting the proliferation of cultured human lymphatic leukemia cell lines while it appears to be less effective in leukemia cells of myeloid origin) [Gong 2000]; medicine (arginine deiminase is a chemotherapeutic agent against arginine-requiring tumours and has potential application in antiviral therapy (suppressive factor of HIV-1 replication)) [Kubo 2006]; drug development (ADI is a potential anti-tumor drug for the treatment of argine-auxotrophic tumors, e.g. hepatocellular carcinoma and melanoma) [Ni 2008]; pharmacology (ADI is a potential anti-angiogenic agent and is effective in the treatment of leukemia, ADI in clinical studies, overview) [Ni 2008]
Names used in Mycoplasmopsis arginini: lymphocyte blastogenesis inhibitory factor (the lymphocyte blastogenesis inhibitory factor from human histiocytic lymphoma U937 originates from Mycoplasma arginini and bears the arginine deiminase activity) [Sugimura 1990]; ADI [Ni 2008, Park 2008]

Protein in Mycoplasma arthritidis: studied in [Fenske 1976, Smith 1978a, Weickmann 1978a, Weickmann 1978b, Smith 1978b, Wang 2006]; ATCC 13152 [Weickmann 1977]
Reaction and mechanism in Mycoplasma arthritidis: L-arginine + H2O = L-citrulline + NH3 (mechanistic study) [Smith 1978a]
Natural substrates and products in Mycoplasma arthritidis: L-Arg + H2O -> citrulline + NH3 (alternate energy pathway) [Fenske 1976]
Substrates and products in Mycoplasma arthritidis: L-Arg + H2O -> L-citrulline + NH3 [Fenske 1976, Weickmann 1977, Smith 1978a, Weickmann 1978a, Weickmann 1978b]; D-Arg + H2O -> D-citrulline + NH3 (0.38% of the activity with L-Arg) [Smith 1978b]; guanidine + H2O -> urea + NH3 [Smith 1978b]; L-Arg + H2O => L-citrulline + NH3 [Smith 1978b]; L-argininic acid + H2O -> (2S)-5-[(aminocarbonyl)amino]-2-hydroxypentanoic acid + NH3 (0.032% of the activity with L-Arg) [Smith 1978b]; L-canavanine + H2O -> (2S)-2-amino-4-[[(aminocarbonyl)amino]oxy]butanoic acid + NH3 (2.3% of the activity with L-Arg) [Smith 1978b]; L-homoarginine + H2O -> (2S)-2-amino-6-[(aminocarbonyl)amino]hexanoic acid + NH3 (0.05% of the activity with L-Arg) [Smith 1978b]; Nalpha-methyl-L-Arg + H2O -> Nalpha-methyl-L-citrulline + NH3 (0.75% of the activity with L-Arg) [Smith 1978b]
Activators (+) in Mycoplasma arthritidis: imidazole (0.2 M, accelerates 5fold) [Smith 1978a]
Inhibitors (-) in Mycoplasma arthritidis: 5,5'-dithiobis(2-nitrobenzoic acid) [Weickmann 1978a]; Formamidinium ion (1 mM, irreversible inhibition within 1 min) [Weickmann 1978a]; 5,5'-dithiobis(2-nitrobenzoic acid) (the reaction of 1 sulfhydryl group with 0.3 mM 5,5'-dithiobis-(2-nitrobenzoic acid) has a half-life of about 50 min at pH 8) [Weickmann 1978b]; agmatine [Smith 1978b]; aminoguanidine [Smith 1978b]; arcaine [Smith 1978b]; Ethylguanidine [Smith 1978b]; formylguanidine [Smith 1978b]; guanidine [Smith 1978b]; L-alpha-aminobutyrate [Smith 1978b]; L-homoarginine [Smith 1978b]; Lys [Smith 1978b]; methylguanidine [Smith 1978b]; nitroguanidine [Smith 1978b]; Polyethylene glycol (binding of 12 kDa and of 20 kDa MW inhibits the enzyme activity, but does not alter the pH-dependence of the enzyme and increases the enzyme stability during storage slightly, with PEG 12k showing the higher effect) [Wang 2006]
KM in Mycoplasma arthritidis: 0.004 mM for L-Arg (at pH 7.2, 25°C) [Weickmann 1977]; 0.004 mM for L-Arg (ammonium assay at 25°C) [Weickmann 1978b]; 0.028 mM for L-Arg (ammonium assay at 37°C) [Weickmann 1978b]; 0.1-0.4 mM for L-Arg (citrulline assay) [Weickmann 1978b]; 0.004 mM for L-Arg [Smith 1978b]; 0.044 mM for L-canavanine [Smith 1978b]; 1.2 mM for Nalpha-methyl-L-Arg [Smith 1978b]; 4.7 mM for L-homoarginine [Smith 1978b]; 10 mM for D-Arg [Smith 1978b]; 11 mM for guanidine [Smith 1978b]; 16 mM for L-argininic acid [Smith 1978b]
kcat in Mycoplasma arthritidis: 29 s-1 for L-Arg [Smith 1978b]
Specific activity in Mycoplasma arthritidis: 27 µmol/min/mg (free enzyme) [Wang 2006]
Subunits in Mycoplasma arthritidis: dimer (2 * 49000, SDS-PAGE) [Weickmann 1977]; dimer [Smith 1978a]; dimer (2 * 44000, the subunits differ in conformation, SDS-PAGE) [Weickmann 1978a]
Molecular weight in Mycoplasma arthritidis: 49000 Da (2 * 49000, SDS-PAGE) [Weickmann 1977]; 80000 Da (gel filtration) [Weickmann 1977]; 44000 Da (2 * 44000, the subunits differ in conformation, SDS-PAGE) [Weickmann 1978a]; 87300 Da (equilibrium sedimentation) [Weickmann 1978a]
pH optimum in Mycoplasma arthritidis: 6.5 [Wang 2006]
pH range in Mycoplasma arthritidis: 4.5-7 (pH-profile) [Wang 2006]
pH stability in Mycoplasma arthritidis: 2.5 (immediate loss of activity) [Weickmann 1978b]; 9.5 (8 h, stable) [Weickmann 1978b]
Storage in Mycoplasma arthritidis: -20°C, stable for at least 1 year [Weickmann 1977]
Purification in Mycoplasma arthritidis: deiminase I and II [Weickmann 1977]

Protein in Mycoplasma hominis: studied in [Fenske 1976, Lin 1986, Ni 2008, Feun 2006, Wei 2007]
Reaction and mechanism in Mycoplasma hominis: L-arginine + H2O = L-citrulline + NH3 (catalytic mechanism, active site residues Asp160, Glu212, His268, and Asp270 are highly conserved and crucial for activity) [Wei 2007]
Natural substrates and products in Mycoplasma hominis: L-Arg + H2O -> citrulline + NH3 (alternate energy pathway) [Fenske 1976]; L-arginine + H2O -> L-citrulline + NH3 (first step of the arginine deiminase pathway, overview) [Ni 2008]; the enzyme shows anti-tumor activity inhibiting growth of several murine and human tumor cell lines in vitro and in vivo [Ni 2008]; L-arginine + H2O -> L-citrulline + NH3 [Feun 2006]; ADI has anti-cancer activity by causing depletion of L-arginine by reducing the circulating amount, fusion of ADI to 20 kDa PEG improves its pharmaceutical efficiency, overview [Feun 2006]; L-arginine + H2O => L-citrulline + NH3 (ADi shows inhibitory ability on the proliferation of mouse melanoma cells) [Wei 2007]
Substrates and products in Mycoplasma hominis: L-Arg + H2O -> L-citrulline + NH3 [Fenske 1976, Lin 1986]; L-arginine + H2O -> L-citrulline + NH3 [Ni 2008]; L-arginine + H2O => L-citrulline + NH3 (substrate binding abilities of recombinant wild-type and mutant enzymes, substrate binding induces structural changes, overview) [Wei 2007]
Activators (+) in Mycoplasma hominis: PEG binding does not affect the enzyme activity, but does improve pharmocodynamics and pharmacokinetics [Ni 2008]
Inhibitors (-) in Mycoplasma hominis: PEG binding does not affect the enzyme activity, but does improve pharmocodynamics and pharmacokinetics [Ni 2008]
KM in Mycoplasma hominis: 0.24 mM for L-arginine (pH 7.4, 37°C, recombinant wild-type enzyme) [Wei 2007]; 0.71 mM for L-arginine (pH 7.4, 37°C, recombinant mutant D160E) [Wei 2007]
kcat in Mycoplasma hominis: 0.013 s-1 for L-arginine (pH 7.4, 37°C, recombinant mutant D160E) [Wei 2007]; 0.151 s-1 for L-arginine (pH 7.4, 37°C, recombinant wild-type enzyme) [Wei 2007]
Specific activity in Mycoplasma hominis: 35 µmol/min/mg (purified enzyme) [Ni 2008]; cell proliferation assay, recombinant wild-type and mutant enzymes, overview [Wei 2007]
Localisation in Mycoplasma hominis: cytoplasm [Lin 1986]; membrane (associated) [Lin 1986]
Variants in Mycoplasma hominis: D160E (site-directed mutagenesis, the mutant shows 70% reduced activity compared to the wild-type enzyme, the mutation impairs both the substrate binding and the substrate-induced conformational changes of ADI and interfers with the stability of the enzyme) [Wei 2007]; D160E/D270E (site-directed mutagenesis, inactive mutant, the mutation impairs both the substrate binding and the substrate-induced conformational changes of ADI and interfers with the stability of the enzyme, the mutant loses inhibitory ability on the proliferation of mouse melanoma cells) [Wei 2007]; D160E/E212D (site-directed mutagenesis, inactive mutant, the mutation impairs both the substrate binding and the substrate-induced conformational changes of ADI and interfers with the stability of the enzyme, the mutant loses inhibitory ability on the proliferation of mouse melanoma cells) [Wei 2007]; D270E (site-directed mutagenesis, inactive mutant, the mutation impairs both the substrate binding and the substrate-induced conformational changes of ADI and interfers with the stability of the enzyme, the mutant loses inhibitory ability on the proliferation of mouse melanoma cells) [Wei 2007]; E212D (site-directed mutagenesis, almost inactive mutant, the mutation impairs both the substrate binding and the substrate-induced conformational changes of ADI and interfers with the stability of the enzyme, the mutant loses inhibitory ability on the proliferation of mouse melanoma cells) [Wei 2007]; E212D/D270E (site-directed mutagenesis, inactive mutant, the mutation impairs both the substrate binding and the substrate-induced conformational changes of ADI and interfers with the stability of the enzyme, the mutant loses inhibitory ability on the proliferation of mouse melanoma cells) [Wei 2007]; H268F (site-directed mutagenesis, inactive mutant, the mutation impairs both the substrate binding and the substrate-induced conformational changes of ADI and interfers with the stability of the enzyme, the mutant loses inhibitory ability on the proliferation of mouse melanoma cells) [Wei 2007]; H268Y (site-directed mutagenesis, inactive mutant, the mutation impairs both the substrate binding and the substrate-induced conformational changes of ADI and interfers with the stability of the enzyme, the mutant loses inhibitory ability on the proliferation of mouse melanoma cells) [Wei 2007]
Subunits in Mycoplasma hominis: x * 49000, SDS-PAGE [Lin 1986]; dimer (homodimer) [Ni 2008]; x * 46000, about, SDS-PAGE [Feun 2006]
Molecular weight in Mycoplasma hominis: 49000 Da (x * 49000, SDS-PAGE) [Lin 1986]; 96000 Da [Ni 2008]; 46000 Da (x * 46000, about, SDS-PAGE) [Feun 2006]
pH optimum in Mycoplasma hominis: 6 [Ni 2008]; 7.4 (assay at) [Wei 2007]
pH range in Mycoplasma hominis: 5-7.5 (maximal activity at pH 6.0, 50% of maximal activity at pH 7.0, 10% at pH 7.5) [Ni 2008]
Temperature optimum in Mycoplasma hominis: 37 °C (assay at) [Wei 2007]
Stability in Mycoplasma hominis: urea-induced unfolding, quantitative stability analysis of recombinant wild-type and mutant enzymes, kinetics, overview [Wei 2007]
Cloning in Mycoplasma hominis: expression in Escherichia coli [Feun 2006]; expression of wild-type and mutant enzymes in Escherichia coli strain BL21(DE3) in inclusion bodies [Wei 2007]
Purification in Mycoplasma hominis: recombinant wild-type and mutant enzymes from Escherichia coli strain BL21(DE3) inclusion bodies [Wei 2007]
Application in Mycoplasma hominis: drug development (ADI is a potential anti-tumor drug for the treatment of argine-auxotrophic tumors, e.g. hepatocellular carcinoma and melanoma) [Ni 2008]; PEG binding does not affect the enzyme activity, but does improve pharmocodynamics and pharmacokinetics, best at 20 kDa size of PEG, overview [Ni 2008]; pharmacology (ADI is a potential anti-angiogenic agent and is effective in the treatment of leukemia, ADI in clinical studies, overview) [Ni 2008]; pharmacology (ADI has anti-cancer activity by causing depletion of L-arginine, fusion of ADI to 20 kDa PEG improves its pharmaceutical efficiency by increasing the half-life of the enzyme in serum, clinical studies, overview) [Feun 2006]
Names used in Mycoplasma hominis: ADI [Ni 2008, Feun 2006, Wei 2007]; the enzyme belongs to the superfamily of guanidino-group-modifying enzymes [Wei 2007]

Protein in Aspergillus nidulans: studied in [El-Sayed 2019]
Natural substrates and products in Aspergillus nidulans: L-arginine + H2O -> L-citrulline + NH3 [El-Sayed 2019]
Substrates and products in Aspergillus nidulans: Boc-Gln-Arg-Arg-MCA + H2O -> ? + NH3 [El-Sayed 2019]
Metals and ions in Aspergillus nidulans: K+ (dependency on K+ ions as a cofactor) [El-Sayed 2019]
Inhibitors (-) in Aspergillus nidulans: 6-diazo-5-oxo-norleucine (1 mM, dextran-conjugated enzyme and native enzyme retain 10.1% and 1.5% of their initial activities) [El-Sayed 2019]; AlCl3 (1 mM, dextran-conjugated enzyme and native enzyme retain 47% and 48% of their initial activities) [El-Sayed 2019]; BaCl2 (1 mM, dextran-conjugated enzyme and native enzyme retain 61.2% and 58.8% of their initial activities) [El-Sayed 2019]; CaCl2 (1 mM, dextran-conjugated enzyme and native enzyme retain 45.9% and 51.9% of their initial activities) [El-Sayed 2019]; CuSO4 (1 mM, dextran-conjugated enzyme and native enzyme retain 33% and 43.4% of their initial activities) [El-Sayed 2019]; DTNB (1 mM, dextran-conjugated enzyme and native enzyme retain 46.7% and 4.9% of their initial activities) [El-Sayed 2019]; FeCl3 (1 mM, dextran-conjugated enzyme and native enzyme retain 45% and 50% of their initial activities) [El-Sayed 2019]; H2O2 (1 mM, dextran-conjugated enzyme and native enzyme retain 25.8% and 2.9% of their initial activities) [El-Sayed 2019]; HgCl2 (1 mM, dextran-conjugated enzyme and native enzyme retain 40% and 13.4% of their initial activities) [El-Sayed 2019]; hydroxylamine (1 mM, dextran-conjugated enzyme and native enzyme retain 24.5% and 2.3% of their initial activities) [El-Sayed 2019]; iodoacetate (1 mM, dextran-conjugated enzyme and native enzyme retain 23.9% and 2.6% of their initial activities) [El-Sayed 2019]; K2CrO4 (1 mM, dextran-conjugated enzyme and native enzyme retain 42% and 36% of their initial activities) [El-Sayed 2019]; KCl (1 mM, dextran-conjugated enzyme and native enzyme retain 97% and 98% of their initial activities) [El-Sayed 2019]; MBTH (1 mM, dextran-conjugated enzyme and native enzyme retain 20.5% and 2.6% of their initial activities) [El-Sayed 2019]; MgCl2 (1 mM, dextran-conjugated enzyme and native enzyme retain 49% and 14.3% of their initial activities) [El-Sayed 2019]; dextran conjugation slightly protects the reactive amino and thiols groups of surface amino acids of the enzyme from amino acids suicide inhibitors [El-Sayed 2019]; Na2WO4 (1 mM, dextran-conjugated enzyme and native enzyme retain 30% and 26.9% of their initial activities) [El-Sayed 2019]; NaCl (1 mM, dextran-conjugated enzyme and native enzyme retain 13% and 11% of their initial activities) [El-Sayed 2019]; NaIO3 (1 mM, dextran-conjugated enzyme and native enzyme retain 41% and 34% of their initial activities) [El-Sayed 2019]; PMSF (1 mM, dextran-conjugated enzyme and native enzyme retain 1.1% and 1.2% of their initial activities) [El-Sayed 2019]
Inhibitors (-) in Aspergillus nidulans: Urea (1 mM, dextran-conjugated enzyme and native enzyme retain 46.5% and 36% of their initial activities) [El-Sayed 2019]; ZnCl2 (1 mM, dextran-conjugated enzyme and native enzyme retain 12% and 10% of their initial activities) [El-Sayed 2019]
KM in Aspergillus nidulans: 0.92 mM for L-arginine (pH 8.0, 37°C, dextran-conjugated enzyme) [El-Sayed 2019]; 4.8 mM for L-arginine (pH 8.0, 37°C, soluble enzyme) [El-Sayed 2019]; 9.5 mM for Boc-Gln-Arg-Arg-MCA (pH 8.0, 37°C, dextran-conjugated enzyme) [El-Sayed 2019]; 12.3 mM for Boc-Gln-Arg-Arg-MCA (pH 8.0, 37°C, soluble enzyme) [El-Sayed 2019]
Specific activity in Aspergillus nidulans: 12.9 µmol/min/mg (pH 8.0, 37°C) [El-Sayed 2019]
Subunits in Aspergillus nidulans: heterotrimer (3 * 48000, SDS-PAGE) [El-Sayed 2019]
Molecular weight in Aspergillus nidulans: 120000 Da [El-Sayed 2019]
pH optimum in Aspergillus nidulans: 7-8 (native enzyme and enzyme conjugated with dextran via the epsilon-amino groups interaction of surface lysine residues of the enzyme) [El-Sayed 2019]
pH range in Aspergillus nidulans: 6-9.5 (pH 6.0: about 50% of maximal activity, pH 9.5: about 55% of maximal activity, soluble enzyme) [El-Sayed 2019]
Temperature optimum in Aspergillus nidulans: 37 °C (native enzyme and enzyme conjugated with dextran via the epsilon-amino groups interaction of surface lysine residues of the enzyme) [El-Sayed 2019]
Thermal stability in Aspergillus nidulans: 4 °C (soluble enzyme (t1/2: 1445 h), dextran-conjugated enzyme (t1/2: 2440 h)) [El-Sayed 2019]; 30 °C (soluble enzyme (t1/2: 23.5 h), dextran-conjugated enzyme (t1/2: 40.2 h)) [El-Sayed 2019]; 37 °C (soluble enzyme (t1/2: 17.3 h), dextran-conjugated enzyme (t1/2: 34.2 h)) [El-Sayed 2019]; 45 °C (soluble enzyme (t1/2: 3.4 h), dextran-conjugated enzyme (t1/2: 8.4 h)) [El-Sayed 2019]
Stability in Aspergillus nidulans: dextran-enzyme conjugates exhibit a higher thermal stability by about 2folds for all the tested temperatures, ensuring the acquired structural and catalytic stability upon dextran conjugation [El-Sayed 2019]; the resistance of the enzyme conjugated with dextran to proteolysis is increased by 2.5folds to proteinase K and trypsin [El-Sayed 2019]
Application in Aspergillus nidulans: drug development (the enzyme shows potential anticancer activity against various arginine-auxotrophic tumors. The higher antigenicity, structural instability and in vivo proteolysis are the major challenges that limit this enzyme from further clinical implementation. The anticancer activity of the enzyme to breast (MCF-7), liver (HepG-2) and colon (HCT8, HT29, DLD1 and LS174 T) cancer cell lines is increased by 1.7folds with dextran conjugation in vitro. Pharmacokinetically, the half-life time of ADI is increased by 1.7folds upon dextran conjugation, in vivo. From the biochemical and hematological parameters, arginine deiminase has no signs of toxicity to the experimental animals) [El-Sayed 2019]
Names used in Aspergillus nidulans: ADI [El-Sayed 2019]

References:
[Shibatani 1975] Shibatani, T.; Kakimoto, T.; Chibata, I. Crystallization and properties of L-arginine deiminase of Pseudomonas putida (1975), J. Biol. Chem., 250, 4580-4583.
[Kakimoto 1971] Kakimoto, T.; Shibatani, T.; Chibata, I. Crystallization of L-arginine-deiminase from Pseudomonas putida (1971), FEBS Lett., 19, 166-168.
[Fenske 1976] Fenske, J.D.; Kenny, G.E. Role of arginine deiminase in growth of Mycoplasma hominis (1976), J. Bacteriol., 126, 501-510.
[Weickmann 1977] Weickmann, J.L.; Fahrney, D.E. Arginine deiminase from Mycoplasma arthritidis. Evidence for multiple forms (1977), J. Biol. Chem., 252, 2615-2620.
[Smith 1978a] Smith, D.W.; Fahrney, D.E. Catalysis by arginine deiminase: evidence for a covalent intermediate (1978), Biochem. Biophys. Res. Commun., 83, 101-106.
[Weickmann 1978a] Weickmann, J.L.; Himmel, M.E.; Smith, D.W.; Fahrney, D.E. Arginine deiminase: demonstration of two active sites and possible half-of-the-sites reactivity (1978), Biochem. Biophys. Res. Commun., 83, 107-113.
[Weickmann 1978b] Weickmann, J.L.; Himmel, M.E.; Squire, P.G.; Fahrney, D.E. Arginine deiminase from Mycoplasma arthritidis. Properties of the enzyme from log phase cultures (1978), J. Biol. Chem., 253, 6010-6015.
[Smith 1978b] Smith, D.W.; Ganaway, R.L.; Fahrney, D.E. Arginine deiminase from Mycoplasma arthritidis. Structure-activity relationships among substrates and competitive inhibitors (1978), J. Biol. Chem., 253, 6016-6020.
[Shibatani 1978] Shibatani, T.; Kakimoto, T.; Chibata, I. Subunit and amino acid composition of L-arginine deiminase of Pseudomonas putida (1978), FEBS Lett., 96, 389-391.
[Lin 1986] Lin, J.S.L. Arginine deiminase of Mycoplasma hominis: cytoplasmic and membrane-associated forms (1986), J. Gen. Microbiol., 132, 1467-1474.
[Komada 1997] Komada, Y.; Zhang, X.L.; Zhou, Y.W.; Ido, M.; Azuma, E. Apoptotic cell death of human T lymphoblastoid cells induced by arginine deiminase (1997), Int. J. Hematol., 65, 129-141.
[Kang 2000] Kang, S.W.; Kang, H.; Park, I.S.; Choi, S.H.; Shin, K.H.; Chun, Y.S.; Chun, G.B.; Min, B.H. Cytoprotective effect of arginine deiminase on taxol-induced apoptosis in DU145 human prostate cancer cells (2000), Mol. Cells, 10, 331-337.
[Takaku 1992] Takaku, H.; Takase, M.; Abe, S.i.; Hayashi, H.; Miyazaki, K. In vivo anti-tumor activity of arginine deiminase purified from Mycoplasma arginini (1992), Int. J. Cancer, 51, 244-249.
[Sugimura 1990] Sugimura, K.; Fukuda, S.; Wada, Y.; Taniai, M.; Suzuki, M.; Kimura, T.; Ohno, T.; Yamamoto, K.; Azuma, I. Identification and purification of arginine deiminase that originated from Mycoplasma arginini (1990), Infect. Immun., 58, 2510-2515.
[Degnan 1998] Degnan, B.A.; Palmer, J.M.; Robson, T.; Jones, C.E.D.; Fischer, M.; Glanville, M.; Mellor, G.D.; Diamond, A.G.; Kehoe, M.A.; Goodacre, J.A. Inhibition of human peripheral blood mononuclear cell proliferation by Streptococcus pyogenes cell extract is associated with arginine deiminase activity (1998), Infect. Immun., 66, 3050-3058.
[Misawa 1994] Misawa, S.; Aoshima, M.; Takaku, H.; Matsumoto, M.; Hayashi, H. High-level expression of Mycoplasma arginine deiminase in Escherichia coli and its efficient renaturation as an anti-tumor enzyme (1994), J. Biotechnol., 36, 145-155.
[Gong 2000] Gong, H.; Zoelzer, F.; von Recklinghausen, G.; Havers, W.; Schweigerer, L. Arginine deiminase inhibits proliferation of human leukemia cells more potently than asparaginase by inducing cell cycle arrest and apoptosis (2000), Leukemia, 14, 826-829.
[Das 2004] Das, K.; Butler, G.H.; Kwiatkowski, V.; Clark, A.D., Jr.; Yadav, P.; Arnold, E. Crystal structures of arginine deiminase with covalent reaction intermediates; implications for catalytic mechanism (2004), Structure, 12, 657-667.
[Kubo 2006] Kubo, M.; Nishitsuji, H.; Kurihara, K.; Hayashi, T.; Masuda, T.; Kannagi, M. Suppression of human immunodeficiency virus type 1 replication by arginine deiminase of Mycoplasma arginini (2006), J. Gen. Virol., 87, 1589-1593.
[Wang 2006] Wang, M.; Basu, A.; Palm, T.; Hua, J.; Youngster, S.; Hwang, L.; Liu, H.C.; Li, X.; Peng, P.; Zhang, Y.; Zhao, H.; Zhang, Z.; Longley, C.; Mehlig, M.; Borowski, V.; Sai, P.; Viswanathan, M.; Jang, E.; Petti, G.; Liu, S.; Yang, K.; Filpula, D. Engineering an arginine catabolizing bioconjugate: Biochemical and pharmacological characterization of PEGylated derivatives of arginine deiminase from Mycoplasma arthritidis (2006), Bioconjug. Chem., 17, 1447-1459.
[Ni 2008] Ni, Y.; Schwaneberg, U.; Sun, Z. Arginine deiminase, a potential anti-tumor drug (2008), Cancer Lett., 261, 1-11.
[Feun 2006] Feun, L.; Savaraj, N. Pegylated arginine deiminase: a novel anticancer enzyme agent (2006), Expert Opin. Investig. Drugs, 15, 815-822.
[Park 2008] Park, H.; Lee, J.B.; Shim, Y.J.; Shin, Y.J.; Jeong, S.Y.; Oh, J.; Park, G.H.; Lee, K.H.; Min, B.H. Arginine deiminase enhances MCF-7 cell radiosensitivity by inducing changes in the expression of cell cycle-related proteins (2008), Mol. Cells, 25, 305-311.
[Wei 2007] Wei, Y.; Zhou, H.; Sun, Y.; He, Y.; Luo, Y. Insight into the catalytic mechanism of arginine deiminase: functional studies on the crucial sites (2007), Proteins, 66, 740-750.
[El-Sayed 2019] El-Sayed, A.; Shindia, A.; Zeid, A.; Yassin, A.; Sitohy, M.; Sitohy, B. Aspergillus nidulans thermostable arginine deiminase-Dextran conjugates with enhanced molecular stability, proteolytic resistance, pharmacokinetic properties and anticancer activity (2019), Enzyme Microb. Technol., 131, 109432 .
[Patil 2019] Patil, M.D.; Rathod, V.P.; Bihade, U.R.; Banerjee, U.C. Purification and characterization of arginine deiminase from Pseudomonas putida Structural insights of the differential affinities of L-arginine analogues (2019), J. Biosci. Bioeng., 127, 129-137 .